EC 4.2.3.142: 7-epizingiberene synthase [(2Z,6Z)-farnesyl diphosphate cyclizing]

Class: Lyases (EC 4.-.-.-) > Carbon-oxygen lyases (EC 4.2.-.-) > Acting on phosphates (EC 4.2.3.-)
Reaction catalysed:
- (2E,6E)-farnesyl diphosphate = 7-epizingiberene + diphosphate
Rhea reactions: (2E,6E)-farnesyl diphosphate = 7-epizingiberene + diphosphate (RHEA:35747)
Comments:
- Isolated from the plant Solanum habrochaites.
- 7-epizingiberene is a whitefly repellant.
